Hypothetical signaling network integrating top genes identified through Rasch analysis
Recent publications from the Alzheimer’s Disease Neuroimaging Initiative: Reviewing progress toward improved AD clinical trials. Michael W. Weiner, et al. Alzheimers Dement. 2017 Apr;13(4):e1-e85. PMC6818723, Fig. 14

Hypothetical signaling network integrating top genes identified through Rasch analysis. A Rasch model was applied to the genes of ADNI GWAS data and supports APOE as a major susceptibility gene for AD, and functionally links other top genes (AEN, ADANTS12, PSMA5, FXN, NTRN, LARP1, WDTC1, SEMA7A, VKORC1L1, COL5A3) to AD. A hypothetical signaling network was generated from a pathway analysis of these genes based on known proteinprotein, functional, and phenomenological interactions. Abbreviations: AD, Alzheimer’s disease; ADNI, Alzheimer’s Disease Neuroimaging Initiative; ARC, activity-regulated cytoskeleton-associated protein; EEF2K, eukaryotic elongation factor-2 kinase, activated by GRM5 receptor, regulates global protein synthesis; HDAC3, histone deacetylase; MDM2, negative modulator of TP53 tumor suppression gene; PLXNC1, plexin C1 receptor for semaphorins; PTK2: FAK, kinase implicated in integrin signaling; FYN, src family tyrosine kinase, downstream target of GRM5 receptor; RPTOR, regulatory protein associated with MTORC1 complex. Reproduced with permission from [].

Candidate Homo sapiens genes, from OCR of the figure and alias matching: APOE, PLXNC1, PRNP, ITGB1, CASR, PTK2, NTM, FYN, FXN, BGLAP, ARC, MDM2, TP53, AEN, HDAC3, MTOR, RPTOR
